One subsystem of iEK1008, a genome-scale metabolic model of Mycobacterium tuberculosis H37Rv: 3 reactions and 2 genes.

reaction | equation | compartment | EC | gene rule | PMID
Glycyl-tRNA synthetase | ATP + Glycine + TRNA(Gly) -> AMP + Glycyl-tRNA(Gly) + Diphosphate | cytosol | 6.1.1.14 | glyS | -
Selenocysteine synthase | Selenophosphate + L-Seryl-tRNA(Sec) -> H+ + Phosphate + L-Selenocysteinyl-tRNA(Sec) | cytosol | 2.9.1.1 | - | -
Tyrosyl-tRNA synthetase | ATP + TRNA(Tyr) + L-Tyrosine -> AMP + Diphosphate + L-Tyrosyl-tRNA(Tyr) | cytosol | 6.1.1.1 | tyrS | -

Subsystem: tRNA Charging